MNXR201389: reaction in the MetaNetX namespace

Reaction: 2 reduced [NADPH--hemoprotein reductase] (MNXM1090405) + 6-deoxo-28-norteasterone (MNXM1376320) + 2 O2 (MNXM735438) = 2 oxidized [NADPH--hemoprotein reductase] (MNXM1090406) + 28-norteasterone (MNXM1376322) + 3 H2O (WATER)
Not balanced or not checked.
Compounds:
- reduced [NADPH--hemoprotein reductase] (MNXM1090405; rheaG:11964)
- 6-deoxo-28-norteasterone (MNXM1376320; chebi:188985), C27H48O3, charge 0, SMILES CC(C)C[C@@H](O)[C@H](O)[C@@H](C)[C@H]1CC[C@H]2[C@@H]3CC[C@H]4C[C@@H](O)CC[C@]4(C)[C@H]3CC[C@]12C
- O2 (MNXM735438; chebi:15379), O2, charge 0, SMILES O=O
- oxidized [NADPH--hemoprotein reductase] (MNXM1090406; rheaG:11965)
- 28-norteasterone (MNXM1376322; chebi:188988), C27H46O4, charge 0, SMILES CC(C)C[C@@H](O)[C@H](O)[C@@H](C)[C@H]1CC[C@H]2[C@@H]3CC(=O)[C@H]4C[C@@H](O)CC[C@]4(C)[C@H]3CC[C@]12C
- H2O (WATER; mnx:WATER), H2O, charge 0, SMILES [H]O[H]

The same reaction in each source database:
- Rhea 70111: 6-deoxo-28-norteasterone + 2 reduced [NADPH--hemoprotein reductase] + 2 O2 = 28-norteasterone + 2 oxidized [NADPH--hemoprotein reductase] + 3 H2O + 2 H(+)
